Pentose and glucuronate interconversion in Salmonella typhi

Class: Carbohydrate metabolism

Member: Uronate isomerase, gene uxaC (STY3308), UniProt Q8Z3R7, EC 5.3.1.12
  D-glucuronate = D-fructuronate [RHEA:13049]
  aldehydo-D-galacturonate = keto-D-tagaturonate [RHEA:27702]
  Evidence for the pathway: by sequence model
Member: Mannonate dehydratase, gene uxuA (STY3306), UniProt P0A2M8, EC 4.2.1.8
  D-mannonate = 2-dehydro-3-deoxy-D-gluconate + H2O [RHEA:20097]
  Cofactors: Fe(2+), Mn(2+)
